melamine degradation (MetaCyc pathway)

3 reactions in ModelSEED biochemistry, ordered through shared intermediates.

1. H2O + H+ + Melamine => NH3 + Ammeline
  R06968, rxn04777
2. H2O + H+ + Ammeline => NH3 + Ammelide
  R06969, rxn04778; EC 3.5.4.45, 3.5.99.-
3. H2O + H+ + Ammelide <=> NH3 + Cyanuric acid
  N-isopropylammelide isopropylaminohydrolase, rxn04776; EC 3.5.99.4

Classes: s-Triazine Degredation; Aromatic Compound Degradation; Degradation/Utilization/Assimilation